MNXR201329: reaction in the MetaNetX namespace

Reaction: succinyl-CoA (MNXM1104774) + (2-aminophenyl)succinate (MNXM1375926) = 3-(2-aminophenyl)succinyl-CoA (MNXM1375927) + succinate (MNXM25)
Mass and charge balanced.
Compounds:
- succinyl-CoA (MNXM1104774; chebi:57292), C25H35N7O19P3S, charge -5, SMILES CC(C)(COP(=O)([O-])OP(=O)([O-])OC[C@H]1O[C@@H](N2C=NC3=C2N=CN=C3N)[C@H](O)[C@@H]1OP(=O)([O-])[O-])[C@@H](O)C(=O)NCCC(=O)NCCSC(=O)CCC(=O)[O-]
- (2-aminophenyl)succinate (MNXM1375926; chebi:188439), C10H9NO4, charge -2, SMILES NC1=CC=CC=C1C(CC(=O)[O-])C(=O)[O-]
- 3-(2-aminophenyl)succinyl-CoA (MNXM1375927; chebi:188440), C31H40N8O19P3S, charge -5, SMILES CC(C)(COP(=O)([O-])OP(=O)([O-])OC[C@H]1O[C@@H](N2C=NC3=C2N=CN=C3N)[C@H](O)[C@@H]1OP(=O)([O-])[O-])[C@@H](O)C(=O)NCCC(=O)NCCSC(=O)CC(C(=O)[O-])C1=C(N)C=CC=C1
- succinate (MNXM25; chebi:30031), C4H4O4, charge -2, SMILES O=C([O-])CCC(=O)[O-]

The same reaction in each source database:
- Rhea 69787: (2-aminophenyl)succinate + succinyl-CoA = 3-(2-aminophenyl)succinyl-CoA + succinate
